Glucosinolate biosynthesis in Nitrosomonas europaea
Subsystem of Canto-Encalada2022-FBA of simultaneous degradation of ammonia and pollutants (BioModels BIOMD0000001061), a genome-scale metabolic model of Nitrosomonas europaea. It holds 3 reactions and 1 gene.
The model assigns no subsystems; reactions are grouped by the KEGG pathway of their KEGG reaction, so a group may be only a fragment of its pathway.

reaction | equation | compartment | EC | gene rule | PMID
Isoleucine transaminase | 2-Oxoglutarate + L-Isoleucine <=> (S)-3-Methyl-2-oxopentanoate + L-Glutamate | cytosol | 2.6.1.42 | ALW85_RS09855 | -
Valine transaminase | 2-Oxoglutarate + L-Valine <=> 3-Methyl-2-oxobutanoate + L-Glutamate | cytosol | 2.6.1.42, 2.6.1.6 | ALW85_RS09855 | -
Leucine transaminase (irreversible) | 4-Methyl-2-oxopentanoate + L-Glutamate => 2-Oxoglutarate + L-Leucine | cytosol | 2.6.1.42, 2.6.1.6, 2.6.1.67 | ALW85_RS09855 | -